Reaction class: C1x-C2a:N1y+N1y+*-*+*+O0:*-*
KEGG reaction class RC01795 (atom-type changes at the reaction centre, the different atoms and the matched atoms)

Substrate-product pairs:
  Formaldehyde / 5,10-Methylenetetrahydrofolate
  Formaldehyde / 5,10-Methylenetetrahydromethanopterin

Reactions:
  5,6,7,8-Tetrahydromethanopterin + Formaldehyde <=> 5,10-Methylenetetrahydromethanopterin + H2O (R08058)
  Tetrahydrofolate + Formaldehyde <=> 5,10-Methylenetetrahydrofolate + H2O (R09093)

Pathways:
  Methane metabolism (rn00680)
  Metabolic pathways (rn01100)
  Microbial metabolism in diverse environments (rn01120)
  Carbon metabolism (rn01200)

Orthologs:
  5,6,7,8-tetrahydromethanopterin hydro-lyase [EC:4.2.1.147] (K10713)
  bifunctional enzyme Fae/Hps [EC:4.2.1.147 4.1.2.43] (K13812)
